A KEGG ortholog group

Reactions catalysed:
  Plastoquinol + 2 Oxidized plastocyanin + 2 H+ <=> Plastoquinone + 2 Reduced plastocyanin + 4 H+ (R03817)
  Plastoquinol-9 + 2 Oxidized plastocyanin + 2 H+ <=> Plastoquinone-9 + 2 Reduced plastocyanin + 4 H+ (R08409)

Pathways:
  Photosynthesis (map00195)
  Metabolic pathways (map01100)

Modules:
  Cytochrome b6f complex (M00162)

Functional classification:
  KEGG Orthology (KO) > Brite Hierarchies > Protein families: metabolism > Photosynthesis proteins
  Enzymes > 7. Translocases > 7.1  Catalysing the translocation of protons > 7.1.1  Linked to oxidoreductase reactions > 7.1.1.6  plastoquinol---plastocyanin reductase
  Photosynthesis proteins > Photosystem and electron transport system > Cytochrome b6/f complex [OT]

Name of this ortholog: cytochrome b6-f complex iron-sulfur subunit
KEGG ortholog K02636
Symbol: petC
EC: 7.1.1.6

Genes in model organisms:
  Arabidopsis thaliana (thale cress): PETC
  Oryza sativa japonica (Japanese rice): ISP
  Synechocystis sp. PCC 6803: petC

Cross-references:
  COG: COG0723
  GO: 0009496
